Transport, Outer Membrane in Escherichia coli DH1
Subsystem of iEcDH1_1363, a genome-scale metabolic model of Escherichia coli DH1. It holds 47 reactions and 23 genes.
The model file names no subsystems; reactions are grouped by the subsystem or pathway that their identifiers have in BiGG, VMH, KEGG or MetaCyc, so a group may be only a fragment of its pathway.

1. 1,4-alpha-D-glucan transport via diffusion (extracellular to periplasm) irreversible (14GLUCANtexi), EC 2.4.1.161
   1,4-alpha-D-glucan [extracellular space] -> 1,4-alpha-D-glucan [periplasm]
   Genes: EcDH1_3959

2. N-acetylneuraminate transport via diffusion (extracellular to periplasm) (ACNAMtex)
   N-Acetylneuraminate [extracellular space] <-> N-Acetylneuraminate [periplasm]
   Genes: EcDH1_3687 or EcDH1_2714 or EcDH1_1443

3. Adenosine transport via diffusion (extracellular to periplasm) (ADNtex)
   Adenosine [extracellular space] <-> Adenosine [periplasm]
   Genes: EcDH1_3198

4. Adenosylcobalimin transport via ton system (extermal) (ADOCBLtonex)
   Adenosylcobalamin [extracellular space] + H+ [periplasm] -> Adenosylcobalamin [periplasm] + H+ [cytosol]
   Genes: EcDH1_4020 and (EcDH1_2396 and EcDH1_0693 and EcDH1_0692)

5. Aerobactin secretion (to extracellular) (ARBTNtex)
   Aerobactin minus Fe3 [periplasm] + H+ [periplasm] -> Aerobactin minus Fe3 [extracellular space] + H+ [cytosol]

6. Aerobactin transport via ton system (extracellular) (ARBTNtonex)
   Aerobactin [extracellular space] + H+ [periplasm] -> Aerobactin [periplasm] + H+ [cytosol]

7. Coprogen transport via ton system (extracellular) (CPGNtonex)
   Coprogen [extracellular space] + H+ [periplasm] -> Coprogen [periplasm] + H+ [cytosol]
   Genes: EcDH1_2545 and (EcDH1_2396 and EcDH1_0693 and EcDH1_0692)

8. Chloramphenicol transport via TolC system (CMtpp)
   Chloramphenicol [periplasm] + H+ [periplasm] -> Chloramphenicol [extracellular space] + H+ [cytosol]
   Genes: EcDH1_3147 and EcDH1_1200 and EcDH1_0665

9. Copper transport out via proton antiport (CUt3)
   Cu+ [cytosol] + H+ [extracellular space] -> Cu+ [extracellular space] + H+ [cytosol]
   Genes: EcDH1_3057 and EcDH1_3056 and EcDH1_3055 and EcDH1_3054

10. Deoxycytidine transport via diffusion (extracellular to periplasm) (DCYTtex)
   Deoxycytidine [extracellular space] <-> Deoxycytidine [periplasm]
   Genes: EcDH1_3198

11. Fatty acid (dodecanoate) transport via facilitated irreversible diffusion (extracellular to periplasm) (DDCAtexi)
   Dodecanoate (n-C12:0) [extracellular space] -> Dodecanoate (n-C12:0) [periplasm]
   Genes: EcDH1_1313

12. Deoxyadenosine transport via diffusion (extracellular to periplasm) (DADNtex)
   Deoxyadenosine [extracellular space] <-> Deoxyadenosine [periplasm]
   Genes: EcDH1_3198

13. Doxorubicin transport via TolC system (DOXRBCNtpp)
   Doxorubicin [periplasm] + H+ [periplasm] -> Doxorubicin [extracellular space] + H+ [cytosol]
   Genes: EcDH1_3147 and EcDH1_1200 and EcDH1_0665

14. Deoxyuridine transport via diffusion (extracellular to periplasm) (DURItex)
   Deoxyuridine [extracellular space] <-> Deoxyuridine [periplasm]
   Genes: EcDH1_3198

15. Cobinamide transport via ton system (extermal) (CBItonex)
   Cobinamide [extracellular space] + H+ [periplasm] -> Cobinamide [periplasm] + H+ [cytosol]
   Genes: EcDH1_4020 and (EcDH1_2396 and EcDH1_0693 and EcDH1_0692)

16. Cob(1)alamin transport via ton system (extermal) (CBL1tonex)
   Cob(I)alamin [extracellular space] + H+ [periplasm] -> Cob(I)alamin [periplasm] + H+ [cytosol]
   Genes: EcDH1_4020 and (EcDH1_2396 and EcDH1_0693 and EcDH1_0692)

17. Ferrichrome transport via ton system (extracellular) (FECRMtonex)
   Ferrichrome [extracellular space] + H+ [periplasm] -> Ferrichrome [periplasm] + H+ [cytosol]
   Genes: EcDH1_3452 and (EcDH1_2396 and EcDH1_0693 and EcDH1_0692)

18. Fe-enterobactin transport via ton system (extracellular) (FEENTERtonex)
   Fe-enterobactin [extracellular space] + H+ [periplasm] -> Fe-enterobactin [periplasm] + H+ [cytosol]
   Genes: EcDH1_3043 and (EcDH1_2396 and EcDH1_0693 and EcDH1_0692)

19. Ferroxamine transport via ton system (extracellular) (FEOXAMtonex)
   Generic ferrioxamine-Fe-III [extracellular space] + H+ [periplasm] -> Generic ferrioxamine-Fe-III [periplasm] + H+ [cytosol]
   Genes: EcDH1_3452 and (EcDH1_2396 and EcDH1_0693 and EcDH1_0692)

20. Ferric-dicitrate transport via ton system (extracellular) (FE3DCITtonex)
   Fe(III)dicitrate [extracellular space] + H+ [periplasm] -> Fe(III)dicitrate [periplasm] + H+ [cytosol]
   Genes: EcDH1_3709 and (EcDH1_2396 and EcDH1_0693 and EcDH1_0692)

21. Ferric 2,3-dihydroxybenzoylserine transport via ton system (extracellular) (FE3DHBZStonex)
   Ferric 2,3-dihydroxybenzoylserine [extracellular space] + H+ [periplasm] -> Ferric 2,3-dihydroxybenzoylserine [periplasm] + H+ [cytosol]
   Genes: (EcDH1_2837 and (EcDH1_2396 and EcDH1_0693 and EcDH1_0692)) or (EcDH1_1503 and (EcDH1_2396 and EcDH1_0693 and EcDH1_0692))

22. Fe(III)hydroxamine transport via ton system (extracellular) (FE3HOXtonex)
   Fe(III)hydroxamate [extracellular space] + H+ [periplasm] -> Fe(III)hydroxamate [periplasm] + H+ [cytosol]
   Genes: EcDH1_3452 and (EcDH1_2396 and EcDH1_0693 and EcDH1_0692)

23. Glucose transport via diffusion (extracellular to periplasm) (GLCtex_copy2)
   D-Glucose [extracellular space] -> D-Glucose [periplasm]
   Genes: EcDH1_3959

24. Guanine transport via diffusion (extracellular to periplasm) (GUAtex)
   Guanine [extracellular space] <-> Guanine [periplasm]
   Genes: EcDH1_3198

25. Fusidic acid transport via TolC system (FUSAtpp)
   Fusidic acid [periplasm] + H+ [periplasm] -> Fusidic acid [extracellular space] + H+ [cytosol]
   Genes: EcDH1_3147 and EcDH1_1200 and EcDH1_0665

26. Hexadecanoate transport via facilitated irreversible diffusion (extracellular to periplasm) (HDCAtexi)
   Hexadecanoate (n-C16:0) [extracellular space] -> Hexadecanoate (n-C16:0) [periplasm]
   Genes: EcDH1_1313

27. Hexadecenoate transport via facilitated irreversible diffusion (extracellular to periplasm) (HDCEAtexi)
   Hexadecenoate (n-C16:1) [extracellular space] -> Hexadecenoate (n-C16:1) [periplasm]
   Genes: EcDH1_1313

28. Inosine transport via diffusion (extracellular to periplasm) (INStex)
   Inosine [extracellular space] <-> Inosine [periplasm]
   Genes: EcDH1_3198

29. Maltohexaose transport via diffusion (extracellular to periplasm) irreversible (MALTHXtexi)
   Maltohexaose [extracellular space] -> Maltohexaose [periplasm]
   Genes: EcDH1_3959

30. MaltopentaoseMaltotriose transport via diffusion (extracellular to periplasm) irreversible (MALTPTtexi)
   Maltopentaose [extracellular space] -> Maltopentaose [periplasm]
   Genes: EcDH1_3959

31. Maltotriose transport via diffusion (extracellular to periplasm) irreversible (MALTTRtexi)
   Maltotriose [extracellular space] -> Maltotriose [periplasm]
   Genes: EcDH1_3959

32. Minocycline transport via TolC system (MINCYCtpp)
   H+ [periplasm] + Minocycline [periplasm] -> H+ [cytosol] + Minocycline [extracellular space]
   Genes: EcDH1_3147 and EcDH1_1200 and EcDH1_0665

33. Myo-inositol phosphate transport via diffusion (extracellular to periplasm) (MINOHPtexi)
   Myo-Inositol hexakisphosphate [extracellular space] -> Myo-Inositol hexakisphosphate [periplasm]

34. MaltotetraoseMaltotriose transport via diffusion (extracellular to periplasm) irreversible (MALTTTRtexi)
   Maltotetraose [extracellular space] -> Maltotetraose [periplasm]
   Genes: EcDH1_3959

35. MaltoseMaltotriose transport via diffusion (extracellular to periplasm) irreversible (MALTtexi)
   Maltose [extracellular space] -> Maltose [periplasm]
   Genes: EcDH1_3959

36. Octadecanoate transport via facilitated irreversible diffusion (extracellular to periplasm) (OCDCAtexi)
   Octadecanoate (n-C18:0) [extracellular space] -> Octadecanoate (n-C18:0) [periplasm]
   Genes: EcDH1_1313

37. Octadecenoate (n-C18:1) transport via facilitated irreversible diffusion (extracellular to periplasm) (OCDCEAtexi)
   Octadecenoate (n-C18:1) [extracellular space] -> Octadecenoate (n-C18:1) [periplasm]
   Genes: EcDH1_1313

38. Protoheme transport irreversible out via diffusion (periplasm to extracellular) (PHEMEtiex)
   Protoheme [periplasm] -> Protoheme [extracellular space]

39. Tetradecanoate transport via facilitated irreversible diffusion (extracellular to periplasm) (TTDCAtexi)
   Tetradecanoate (n-C14:0) [extracellular space] -> Tetradecanoate (n-C14:0) [periplasm]
   Genes: EcDH1_1313

40. Tetradecenoate transport via facilitated irreversible diffusion (extracellular to periplasm) (TTDCEAtexi)
   Tetradecenoate (n-C14:1) [extracellular space] -> Tetradecenoate (n-C14:1) [periplasm]
   Genes: EcDH1_1313

41. Tetracycline transport via TolC system (TTRCYCtpp)
   H+ [periplasm] + Tetracycline [periplasm] -> H+ [cytosol] + Tetracycline [extracellular space]
   Genes: EcDH1_3147 and EcDH1_1200 and EcDH1_0665

42. Uridine transport via diffusion (extracellular to periplasm) (URItex)
   Uridine [extracellular space] <-> Uridine [periplasm]
   Genes: EcDH1_3198

43. Salmochelin S4 Fe III transport via ton system extracellular (SALCHS4FEtonex)
   H+ [periplasm] + Salmochelin-S4-Fe-III [extracellular space] -> H+ [cytosol] + Salmochelin-S4-Fe-III [periplasm]
   Genes: (EcDH1_3043 or EcDH1_1503) and (EcDH1_2396 and EcDH1_0693 and EcDH1_0692)

44. Novobiocin transport via diffusion (extracellular to periplasm) (NOVBCNtex)
   Novobiocin [extracellular space] <-> Novobiocin [periplasm]
   Genes: none (spontaneous)

45. Novobiocin transport via TolC system (NOVBCNtpp)
   H+ [periplasm] + Novobiocin [periplasm] -> H+ [cytosol] + Novobiocin [extracellular space]
   Genes: EcDH1_3147 and EcDH1_1200 and EcDH1_0665

46. Rifampin transport via diffusion (extracellular to periplasm) (RFAMPtex)
   Rifampin [extracellular space] <-> Rifampin [periplasm]
   Genes: none (spontaneous)

47. Rifampin transport via TolC system (RFAMPtpp)
   H+ [periplasm] + Rifampin [periplasm] -> H+ [cytosol] + Rifampin [extracellular space]
   Genes: EcDH1_3147 and EcDH1_1200 and EcDH1_0665

Genes: EcDH1_3959, EcDH1_3687, EcDH1_2714, EcDH1_1443, EcDH1_3198, EcDH1_4020, EcDH1_2396, EcDH1_0693, EcDH1_0692, EcDH1_2545, EcDH1_3147, EcDH1_1200, EcDH1_0665, EcDH1_3057, EcDH1_3056, EcDH1_3055, EcDH1_3054, EcDH1_1313, EcDH1_3452, EcDH1_3043, EcDH1_3709, EcDH1_2837, EcDH1_1503